4 reactions in ModelSEED biochemistry, ordered through shared intermediates.

1. RXN-11657.c (rxn22025): O2 + 2 3-(8'Z,11' E,13' Z-pentadecatrienyl )catechol => 2 H+ + dimeric urushiol peroxide
2. RXN-11661.c (rxn22032): O2 + 2 3-(8'Z,11' E,13' Z-pentadecatrienyl )catechol => H2O + 8'-(3,4-dihydroxy-5-alkenyl)phenyl-3-[9'E,11'E-pentadecatrienyl]catechol
3. unnamed reaction (rxn42694): O2 + 2 3-(8'Z,11' E,13' Z-pentadecatrienyl )catechol + Donor-H2 <=> 2 H2O + Acceptor + 8'-(3,4-dihydroxy-5-alkenyl)phenyl-3-[9'E,11'E-pentadecatrienyl]catechol
4. unnamed reaction (rxn43210): O2 + 2 3-(8'Z,11' E,13' Z-pentadecatrienyl )catechol => H2O + dimeric urushiol peroxide

Name of this MetaCyc pathway: oligomeric urushiol biosynthesis
Classes: Aromatic Compound Biosynthesis